Ligand: compound 27 [PMID: 35834807]
Type: synthetic organic

Targets:
phosphatidylinositol-4,5-bisphosphate 3-kinase catalytic subunit alpha [PIK3CA] (inhibitor, inhibition; pIC50 8.4; human; PMID 35834807)
phosphatidylinositol-4,5-bisphosphate 3-kinase catalytic subunit beta [PIK3CB] (inhibitor, inhibition; pIC50 6.8; human; PMID 35834807)
phosphatidylinositol-4,5-bisphosphate 3-kinase catalytic subunit delta [PIK3CD] (inhibitor, inhibition; pIC50 6.8; human; PMID 35834807)
phosphatidylinositol-4,5-bisphosphate 3-kinase catalytic subunit gamma [PIK3CG] (inhibitor, inhibition; pIC50 6.9; human; PMID 35834807)